Organisms with evidence: Dianthus caryophyllus, Euonymus alatus, Solanum habrochaites
Source: PlantCyc 17.0

Steps:
1. S-adenosyl-L-methionine + kaempferol => H+ + S-adenosyl-L-homocysteine + kaempferide (EC 2.1.1.155)
   enzyme: kaempferol 4'-O-methyltransferase [Solanum habrochaites], encoded by MOMT2; evidence: PMID 21343428. Note: Utilizing a bioinformatics approach by screening a trichome EST library from secreting and storage glands of Solanum habrochaites a flavonol 7/4'-methyltransferase (MOMT2) was identified and biochemically characterized. The cDNA encoding the flavonol 7/4'-methyltransferase was expressed in Escherichia coli, purified to near homogeneity and its catalytic data obtained in assays with a collection of non-methylated and partially methylated flavonols. MOMT2 was able to methylate the 7-position of myricetin to form 7-O-methylmyricetin The utilization of 3-O-methylmyricetin to yield the important intermediate 3,7-dimethylmyricetin could not be tested as the compound was not available. However MOMT2 accepted 3-O-methylquercetin generating 3,7-dimethylquercetin which indicates the catalytic capability to also catalyze the formation of 3,7-dimethylmyricetin. With less efficiency MOMT2 catalyzed the formation of 3',4'-dimethylmyricetin, 7,3',4',5'-tetramethylmyricetin and 7,3',5'-trimethylmyricetin when the corresponding precursors laricitrin, 3',4',5'-trimethylmyricetin and syringetin were used in the assays. In the quercetin series of potential substrates MOMT2 also catalyzed the 7-position of quercetin yielding rhamnetin. With comparable high efficiency the formation of 7,4'-dimethylquercetin from rhamnetin was carried out. With lower catalytic efficiency isorhamnetin was methylated at the 4'-position to yield 3',4'-dimethylquercetin. When kaempferol was used as substrate the 4'-position on the C-ring was methylated forming kaempferide which was then further methylated at the 7-position (A-ring) to form 7,4'-dimethylkaempferol. The overall lower in vitro turnover rates of MOMT2 compared to MOMT1 was discussed as an indication for a possible rate limiting function of OMT2 in the pathway. According to this methylation pattern MOMT2 was classified as 7/4'-methyltransferase. The flavonol 7/4'-methyltransferase was active without Mg2+ or Mn2+. MOMT2 was only found in trichomes of Solanum habrochaites and was 2 to 4 fold higher expressed in secreting glands (type 1/4 glands) than in storage glands (type 6 glands).
   enzyme: kaempferol 4'-O-methyltransferase [Dianthus caryophyllus], gene not recorded (protein flavonoid 4'-O-methyltransferase); inhibited by mercuriphenyl acetate, iodoacetamide; evidence: PMID 12899699. Note: A O-methyltransferase activity which specifically O-methylated the 4'-position (B-ring) of flavonoids was identified, purified to homogeneity and characterized from tissues of Dianthus caryophyllus. The activity of the flavonoid 4'-O-methyltransferase was inducible and increased significantly after tissue inoculation with the phytopathogenic fungus Fusarium oxysporum f. sp. Dianthi (Fod). The 4'-O-methyltransferase did not act on hydroxybenzoic acids and hydroxycinnamic acids and also showed no activity with flavonoid substrates having an contiguous hydroxyl group next to the hydroxylated 4'-position such as quercetin. The best in vitro substrate for the flavonoid 4'-O-methyltransferase was kaempferol yielding kaempferide followed by apigenin producing acacetin. With considerably lower efficiency genistein was accepted as substrate forming biochanin-A. However, the unusual activity of an OMT with isoflavones and the observed methylation at the 4'-position of polyglycosylated derivatives of kaempferol emphasizes the importance of the sole hydroxyl group at 4' for substrate recognition and binding. The enzyme reaction was characterized as a bi-substrate reaction indicating a Ping-Pong mechanism. The enzyme was proposed to be involved in plant defense rather than playing a structural role as it catalyzes kaempferide an precursor of the Dianthus phytoalexin kaempferide triglycoside.
2. UDP-α-D-glucose + kaempferide => kaempferide 3-O-glucoside + UDP + H+ (EC 2.4.1)
   enzyme: kaempferide 3-O-glucosyltransferase (F3GT1) [Euonymus alatus], gene not recorded (protein flavonoid 3-O-glucosyltransferase); activated by Mg2+; inhibited by Cu2+, Zn2+, N-ethylmaleimide, mercuriphenyl acetate, p-chloromercuribenzoate. Note: A flavonoid 3-O-glucosyltransferase activity was identified and partially purified from young leaves of Euonymus alatus. Two isoenzymes having flavonoid 3-O-glucosyltransferase activity occurred in Euonymus, i.e. F3GT1 and F3GT2. F3GT1 was shown to exclusively glucosylate the 3-position (C-ring) of flavonoids which have both the 3 and 7 position hydroxylated. Best substrates were kaempferide, kaempferol and isorhamnetin which yielded the flavonol glucosides kaempferide 3-O-glucoside, kaempferol-3-glucoside and isorhamnetin 3-O-glucoside, respectively. With lower than half the relative activity F3GT1 also accepted quercetin and myricetin to form quercetin-3-glucoside and myricetin 3-O-glucoside. F3GT1 only accepted UDP-α-D-glucose as sugar donor and was unable to glucosylate flavonoids which had already been glucosylated at either position 3 or 7 indicating that the 3-glucosylation precedes 7-glucosylation.
   enzyme: kaempferide 3-O-glucosyltransferase (F3GT2) [Euonymus alatus], gene not recorded (protein flavonoid 3-O-glucosyltransferase); activated by Mg2+; inhibited by mercuriphenyl acetate, N-ethylmaleimide, Cu2+, p-chloromercuribenzoate, Zn2+. Note: A flavonoid 3-O-glucosyltransferase activity was identified and partially purified from young leaves of Euonymus alatus. Two isoenzymes having flavonoid 3-O-glucosyltransferase activity occurred in Euonymus, i.e. F3GT1 and F3GT2. F3GT2 was shown to exclusively glucosylate the 3-position (C-ring) of flavonoids which have both the 3 and 7 position hydroxylated. Best substrates were kaempferide, kaempferol and isorhamnetin which yielded the flavonol glucosides kaempferide 3-O-glucoside, kaempferol-3-glucoside and isorhamnetin 3-O-glucoside, respectively. With more than half the relative activity F3GT2 also accepted quercetin and myricetin to form quercetin-3-glucoside and myricetin 3-O-glucoside. Rhamnetin also was 3-O-glucosylated with high efficiency (83%) to generate rhamnetin 3-O-glucoside. F3GT2 only accepted UDP-α-D-glucose as sugar donor and was unable to glucosylate flavonoids which had already been glucosylated at either position 3 or 7 indicating that the 3-glucosylation precedes 7-glucosylation.
3. UDP-β-L-rhamnose + kaempferide 3-O-glucoside => kaempferide 3-O-[α-L-rhamnosyl-(1→6)]-β-D-glucopyranoside + UDP + H+ (EC 2.4.1)
   no enzyme is linked to this step in the database
4. UDP-α-D-glucose + kaempferide 3-O-[α-L-rhamnosyl-(1→6)]-β-D-glucopyranoside => kaempferide 3-O-[β-D-glucopyranosyl-(1->2)]-[α-L-rhamnopyranosyl-(1->6)]-β-D-glucopyranoside + UDP + H+ (EC 2.4.1)
   no enzyme is linked to this step in the database

Genes (1): MOMT2

Pathway name: kaempferide triglycoside biosynthesis

Identifier: PWY-7166
Pathway class: Flavonol Biosynthesis
Linked pathways: kaempferol -> flavonol biosynthesis
Expected taxonomic range: Gunneridae
References: PMID 11314958, 9115694, 17909485, 20104502, 16256062, 12899699, 21029322

Summary:
Kaempferide triglycoside had been isolated as a constitutive compound in Dianthus caryophyllus and its chemical structure determined [PMID 11314958]. This flavonol glycoside was reported to be a major metabolite in the Fusarium resistant cultivars of Dianthus and shown to exhibit antifungal activities [PMID 11314958]. Other glucosidic kaempferol derivatives found in Dianthus also demonstrate fungitoxic effects or are involved in defense against Fusarium in other plants [PMID 21029322]. Moreover, a number of kaempferol plant-originated, oligo-glycosylated compounds have been isolated and also characterized as antifungal [PMID 9115694] [PMID 17909485]. In addition, kaempferide triglycoside and derivatives thereof (e.g. 8-(1,1)-DMA-kaempferide) have been utilized as phytoestrogenic protectors in colorectal cancer [PMID 20104502] and found to be effective antimalarial agents [PMID 16256062], respectively. The biosynthesis of kaempferide triglycoside increased significantly after inoculation with the phytopathogenic fungus Fusarium oxysporum f. sp. Dianthi (Fod) [PMID 11314958]. The activation of the pathway after the pathogen attack is probably due to the elicitable flavonoid 4'-O-methyltransferase which is involved in the metabolic sequence by producing kaempferide, an important precursor [PMID 12899699]. Because of the constitutive nature of kaempferide triglycoside it was first thought that it represents a phytoanticipin however the escalated biosynthesis after Fusarium attack classifies it more as a phytoalexin-like compound. The formation of kaempferide 3-O-glucoside as a further step towards kaempferide triglycoside is catalyzed by a kaempferide glucosyltransferase which position-specifically only glucosylates the 3-position of flavonols carrying both 3 and 7 hydroxyl groups. The last two glycosylation steps of the pathway have not been elucidated yet but, based on available data, it has been reasoned that rhamnosylation probably precedes the last glucosylation step [PMID 12899699].
